Pathway figure: ER, mTOR, and CDK4/6 pathways and their links are shown
Paper: Sequential or Concomitant Inhibition of Cyclin-Dependent Kinase 4/6 Before mTOR Pathway in Hormone-Positive HER2 Negative Breast Cancer: Biological Insights and Clinical Implications. Giulia Occhipinti, et al. Front Genet. 2020;11:349. PMC7174681, FIGURE 1
Candidate Homo sapiens genes, from OCR of the figure and alias matching: PDK1, MLST8, DEPTOR, PTEN, EIF4E, CDK6, CDK4, IRS1

Caption: The ER, mTOR, and CDK4/6 pathways and their links are shown. Arrows indicate activation; arrows ending with oval tips indicate inhibition; P means phosphorylation. It can be observed the presence of positive feedback loops that maintain the three pathways. In particular, mTOR pathway components sustain estrogen pathway by activating ER independently of its ligands. Estrogen pathway sustains mTOR pathway by increasing the expression of its upstream receptors and ligands. Additionally, estrogen and mTOR pathways reinforce CDK4/6 pathway through cyclin D expression. It should be noted that PI3K can also inhibit ER. ER, estrogen receptor; PI3K, Phosphatidylinositol 3-kinase regulatory subunit alpha; PIP3, phosphatidylinositol (3,4,5)-trisphosphate; PIP2, phosphatidylinositol (4,5)-bisphosphate; PTEN, phosphatase and tensin homolog; AKT, serine/threonine kinase 1; PDK1, pyruvate dehydrogenase kinase 1; mTOR, mammalian target of rapamycin; mTORC1, mTOR complex 1; mTORC2, mTOR complex 2; mLST8, mammalian lethal with SEC13 protein 8, also known as G protein beta subunit-like (GβL); Raptor, regulatory-associated protein of mTOR; PRAS40, Proline-rich AKT1 substrate 1; Deptor, DEP domain-containing mTOR-interacting protein; RICTOR, Rapamycin-insensitive companion of mammalian target of rapamycin; SIN1, mammalian stress-activated protein kinase interacting protein 1; S6K1, ribosomal protein S6 kinase B1; eIF4A, eukaryotic initiation factor-4A; HIFα, hypoxia inducible factor 1 subunit alpha; Rb, retinoblastoma protein; CDK4, cyclin dependent kinase 4; CDK6, cyclin dependent kinase 6; E2F, transcription factor.
